Shin_2018_EGFR-PYK2-c-Met interaction network_model (BioModels BIOMD0000000826)

Organism: Homo sapiens
Publication: PMID 29920512
Annotated as: NCIT:C71732

Systems modelling of the EGFR-PYK2-c-Met interaction network predicted and prioritized synergistic drug combinations for Triple-negative breast cancer
Publication: Systems modelling of the EGFR-PYK2-c-Met interaction network predicts and prioritizes synergistic drug combinations for triple-negative breast cancer. | Shin SY, Müller AK, Verma N, Lev S, Nguyen LK | PLoS computational biology , 6/ 2018 , Volume 14 , Issue 6 , pages: e1006192 , PubMed ID: 29920512 | Department of Biochemistry and Molecular Biology, Biomedicine Discovery Institute, Monash University, Clayton, Victoria, Australia. | Prediction of drug combinations that effectively target cancer cells is a critical challenge for cancer therapy, in particular for triple-negative breast cancer (TNBC), a highly aggressive breast cancer subtype with no effective targeted treatment. As signalling pathway networks critically control cancer cell behaviour, analysis of signalling network activity and crosstalk can help predict potent drug combinations and rational stratification of patients, thus bringing therapeutic and prognostic values. We have previously showed that the non-receptor tyrosine kinase PYK2 is a downstream effector of EGFR and c-Met and demonstrated their crosstalk signalling in basal-like TNBC. Here we applied a systems modelling approach and developed a mechanistic model of the integrated EGFR-PYK2-c-Met signalling network to identify and prioritize potent drug combinations for TNBC. Model predictions validated by experimental data revealed that among six potential combinations of drug pairs targeting the central nodes of the network, including EGFR, c-Met, PYK2 and STAT3, co-targeting of EGFR and PYK2 and to a lesser extent of EGFR and c-Met yielded strongest synergistic effect. Importantly, the synergy in co-targeting EGFR and PYK2 was linked to switch-like cell proliferation-associated responses. Moreover, simulations of patient-specific models using public gene expression data of TNBC patients led to predictive stratification of patients into subgroups displaying distinct susceptibility to specific drug combinations. These results suggest that mechanistic systems modelling is a powerful approach for the rational design, prediction and prioritization of potent combination therapies for individual patients, thus providing a concrete step towards personalized treatment for TNBC and other tumour types.

Compartments: rootCompartment (size 1) CL:0000000

Species
- pEGFR: initial 0.109014; PR:000006933
- EGFRub: initial 6.93991; PR:000006933
- PYK2m: initial 0.6219; NCIT:C17020; CHEBI:33699
- PYK2: initial 9.29922; NCIT:C17020
- pPYK2: initial 2.51016; NCIT:C17020
- pSTAT3: initial 1.17843; PR:000002089
- cMETm: initial 0.0228566; PR:P08581; CHEBI:33699
- cMET: initial 4.67164; PR:P08581
- pcMET: initial 0.502111; PR:P08581
- pCbl: initial 10.4757; NCIT:C18547
- aPTP: initial 0.49418; NCIT:C17444
- pERK: initial 0.669043; PR:000000019
- STAT3uStattic: initial 0; PR:000002089; CHEBI:86989

Reactions
1. v1: (nothing) => pEGFR
   modifier: EGFRub (lowers the rate)
   rate = rootCompartment * Function_for_v1(EGF, EGFRtot, EGFRub, Gefitinib, Ki1, Km1, caEGF, kc1, pEGFR, rootCompartment)
   NCIT:C18496
2. v2: pEGFR => (nothing)
   modifier: aPTP (raises the rate)
   rate = rootCompartment * Function_for_v2(Km2, Vmax2, aPTP, kc2, pEGFR, rootCompartment)
   NCIT:C21018
3. v3: (nothing) => EGFRub
   modifiers: PYK2 (lowers the rate), pCbl (raises the rate), pEGFR (lowers the rate), pPYK2 (lowers the rate)
   rate = rootCompartment * Function_for_v3(EGFRtot, EGFRub, Ki3a, Ki3b, Km3, PF396, PYK2, Vmax3, kc3, pCbl, pEGFR, pPYK2, rootCompartment)
4. v4: EGFRub => (nothing)
   rate = rootCompartment * Function_for_v4(EGFRub, Km4, Vmax4, rootCompartment)
   GO:0016579
5. v5: (nothing) => PYK2m
   modifier: pSTAT3 (raises the rate)
   rate = rootCompartment * Function_for_v5(Km5, Vmax5, Vs5, pSTAT3, rootCompartment)
6. v6: PYK2m => (nothing)
   rate = rootCompartment * Function_for_v6(PYK2m, kdeg6, rootCompartment)
7. v7 (translation): (nothing) => PYK2
   modifier: PYK2m (raises the rate)
   rate = rootCompartment * Function_for_v7(Km7, PYK2m, Vmax7, rootCompartment)
8. v8: PYK2 => (nothing)
   rate = rootCompartment * Function_for_v8(PYK2, kdeg8, rootCompartment)
9. v9: PYK2 => pPYK2
   modifiers: pEGFR (raises the rate), pcMET (raises the rate)
   rate = rootCompartment * Function_for_v9(EMD, Ki9, Km9, PYK2, kc9a, kc9b, pEGFR, pcMET, rootCompartment)
   NCIT:C18496
10. v10: pPYK2 => PYK2
   modifier: aPTP (raises the rate)
   rate = rootCompartment * Function_for_v10(Km10, Vmax10, aPTP, kc10, pPYK2, rootCompartment)
   NCIT:C21018
11. v11: (nothing) => pSTAT3
   modifiers: STAT3uStattic (lowers the rate), pPYK2 (raises the rate)
   rate = rootCompartment * Function_for_v11(Ki3b, Km11, PF396, STAT3tot, STAT3uStattic, kc11, pPYK2, pSTAT3, rootCompartment)
   NCIT:C18496
12. v12: pSTAT3 => (nothing)
   modifier: aPTP (raises the rate)
   rate = rootCompartment * Function_for_v12(Km12, Vmax12, aPTP, kc12, pSTAT3, rootCompartment)
   NCIT:C21018
13. v13: (nothing) => cMETm
   modifier: pSTAT3 (raises the rate)
   rate = rootCompartment * Function_for_v13(Km13, Vmax13, Vs13, pSTAT3, rootCompartment)
14. v14: cMETm => (nothing)
   rate = rootCompartment * Function_for_v14(cMETm, kdeg14, rootCompartment)
15. v15 (translation): (nothing) => cMET
   modifier: cMETm (raises the rate)
   rate = rootCompartment * Function_for_v15(Km15, Vmax15, cMETm, rootCompartment)
16. v16: cMET => (nothing)
   modifier: pCbl (raises the rate)
   rate = rootCompartment * Function_for_v16(Km16, cMET, kc16, kdeg16, pCbl, rootCompartment)
17. v17: cMET => pcMET
   rate = rootCompartment * Function_for_v17(HGF, Km17, cMET, caHGF, kc17, rootCompartment)
   NCIT:C18496
18. v18: pcMET => cMET
   rate = rootCompartment * Function_for_v18(Km18, Vmax18, pcMET, rootCompartment)
   NCIT:C21018
19. v19: (nothing) => pCbl
   modifier: pEGFR (raises the rate)
   rate = rootCompartment * Function_for_v19(Cbltot, Km19, kc19, pCbl, pEGFR, rootCompartment)
   NCIT:C18496
20. v20: pCbl => (nothing)
   modifier: aPTP (raises the rate)
   rate = rootCompartment * Function_for_v20(Km20, Vmax20, aPTP, kc20, pCbl, rootCompartment)
   NCIT:C21018
21. v21: (nothing) => aPTP
   modifier: pEGFR (raises the rate)
   rate = rootCompartment * Function_for_v21(Km21, PTPtot, aPTP, kc21, pEGFR, rootCompartment)
   NCIT:C64382, NCIT:C16983
22. v22: aPTP => (nothing)
   rate = rootCompartment * Function_for_v22(Km22, Vmax22, aPTP, rootCompartment)
   NCIT:C21018
23. v23: (nothing) => pERK
   modifiers: pEGFR (raises the rate), pcMET (raises the rate)
   rate = rootCompartment * Function_for_v23(EMD, ERKtot, Ki23, Km23, kc23a, kc23b, pEGFR, pERK, pcMET, rootCompartment)
   NCIT:C18496
24. v24: pERK => (nothing)
   rate = rootCompartment * Function_for_v24(Km24, Vmax24, pERK, rootCompartment)
   NCIT:C21018
25. v25: (nothing) => STAT3uStattic
   modifier: pSTAT3
   rate = rootCompartment * Function_for_v25(STAT3tot, STAT3uStattic, Stattictot, ka25, kd25, pSTAT3, rootCompartment)
   CHEBI:86989, GO:0008144

Rules and equations
- pSTAT3_norm = pSTAT3 / ModelValue_77
- PYK2_norm = PYK2 / ModelValue_80
- pERK_norm = pERK / ModelValue_78
- c_Met_norm = cMET / ModelValue_79

Functions
- STAT3(STAT3tot, pSTAT3, STAT3uStattic) = STAT3tot - pSTAT3 - STAT3uStattic
- Function_for_v16(Km16, cMET, kc16, kdeg16, pCbl, rootCompartment) = (kdeg16 + kc16 * pCbl * rootCompartment) * cMET * rootCompartment / (Km16 + cMET * rootCompartment) / rootCompartment
- PYK2tot(PYK2, pPYK2) = PYK2 + pPYK2
- Stattic(Stattictot, STAT3uStattic) = Stattictot - STAT3uStattic
- Function_for_v9(EMD, Ki9, Km9, PYK2, kc9a, kc9b, pEGFR, pcMET, rootCompartment) = (kc9a * pEGFR * rootCompartment + kc9b * pcMET * rootCompartment / (1 + EMD / Ki9)) * PYK2 * rootCompartment / (Km9 + PYK2 * rootCompartment) / rootCompartment
- Function_for_v5(Km5, Vmax5, Vs5, pSTAT3, rootCompartment) = (Vs5 + Vmax5 * pSTAT3 * rootCompartment / (Km5 + pSTAT3 * rootCompartment)) / rootCompartment
- Function_for_v22(Km22, Vmax22, aPTP, rootCompartment) = Vmax22 * aPTP * rootCompartment / (Km22 + aPTP * rootCompartment) / rootCompartment
- Function_for_v7(Km7, PYK2m, Vmax7, rootCompartment) = Vmax7 * PYK2m * rootCompartment / (Km7 + PYK2m * rootCompartment) / rootCompartment
- PTP(PTPtot, aPTP) = PTPtot - aPTP
- Function_for_v12(Km12, Vmax12, aPTP, kc12, pSTAT3, rootCompartment) = (Vmax12 + kc12 * aPTP * rootCompartment) * pSTAT3 * rootCompartment / (Km12 + pSTAT3 * rootCompartment) / rootCompartment
- Function_for_v10(Km10, Vmax10, aPTP, kc10, pPYK2, rootCompartment) = (Vmax10 + kc10 * aPTP * rootCompartment) * pPYK2 * rootCompartment / (Km10 + pPYK2 * rootCompartment) / rootCompartment
- Function_for_v13(Km13, Vmax13, Vs13, pSTAT3, rootCompartment) = (Vs13 + Vmax13 * pSTAT3 * rootCompartment / (Km13 + pSTAT3 * rootCompartment)) / rootCompartment
- Function_for_v21(Km21, PTPtot, aPTP, kc21, pEGFR, rootCompartment) = kc21 * pEGFR * rootCompartment * PTP(PTPtot, aPTP * rootCompartment) / (Km21 + PTP(PTPtot, aPTP * rootCompartment)) / rootCompartment
- Function_for_v11(Ki3b, Km11, PF396, STAT3tot, STAT3uStattic, kc11, pPYK2, pSTAT3, rootCompartment) = kc11 * pPYK2 * rootCompartment / (1 + PF396 / Ki3b) * STAT3(STAT3tot, pSTAT3 * rootCompartment, STAT3uStattic * rootCompartment) / (Km11 + STAT3(STAT3tot, pSTAT3 * rootCompartment, STAT3uStattic * rootCompartment)) / rootCompartment
- Function_for_v25(STAT3tot, STAT3uStattic, Stattictot, ka25, kd25, pSTAT3, rootCompartment) = (ka25 * STAT3(STAT3tot, pSTAT3 * rootCompartment, STAT3uStattic * rootCompartment) * Stattic(Stattictot, STAT3uStattic * rootCompartment) - kd25 * STAT3uStattic * rootCompartment) / rootCompartment
- Function_for_v18(Km18, Vmax18, pcMET, rootCompartment) = Vmax18 * pcMET * rootCompartment / (Km18 + pcMET * rootCompartment) / rootCompartment
- Function_for_v14(cMETm, kdeg14, rootCompartment) = kdeg14 * cMETm * rootCompartment / rootCompartment
- Function_for_v8(PYK2, kdeg8, rootCompartment) = kdeg8 * PYK2 * rootCompartment / rootCompartment
- Function_for_v20(Km20, Vmax20, aPTP, kc20, pCbl, rootCompartment) = (Vmax20 + kc20 * aPTP * rootCompartment) * pCbl * rootCompartment / (Km20 + pCbl * rootCompartment) / rootCompartment
- Function_for_v24(Km24, Vmax24, pERK, rootCompartment) = Vmax24 * pERK * rootCompartment / (Km24 + pERK * rootCompartment) / rootCompartment
- Cbl(Cbltot, pCbl) = Cbltot - pCbl
- Function_for_v17(HGF, Km17, cMET, caHGF, kc17, rootCompartment) = (kc17 * HGF + caHGF) * cMET * rootCompartment / (Km17 + cMET * rootCompartment) / rootCompartment
- Function_for_v2(Km2, Vmax2, aPTP, kc2, pEGFR, rootCompartment) = (Vmax2 + kc2 * aPTP * rootCompartment) * pEGFR * rootCompartment / (Km2 + pEGFR * rootCompartment) / rootCompartment
- Function_for_v4(EGFRub, Km4, Vmax4, rootCompartment) = Vmax4 * EGFRub * rootCompartment / (Km4 + EGFRub * rootCompartment) / rootCompartment
- ERK(ERKtot, pERK) = ERKtot - pERK
- Function_for_v6(PYK2m, kdeg6, rootCompartment) = kdeg6 * PYK2m * rootCompartment / rootCompartment
- EGFR(EGFRtot, pEGFR, EGFRub) = EGFRtot - pEGFR - EGFRub
- Function_for_v15(Km15, Vmax15, cMETm, rootCompartment) = Vmax15 * cMETm * rootCompartment / (Km15 + cMETm * rootCompartment) / rootCompartment
- Function_for_v3(EGFRtot, EGFRub, Ki3a, Ki3b, Km3, PF396, PYK2, Vmax3, kc3, pCbl, pEGFR, pPYK2, rootCompartment) = (Vmax3 + kc3 * pCbl * rootCompartment) * EGFR(EGFRtot, pEGFR * rootCompartment, EGFRub * rootCompartment) / (Km3 + EGFR(EGFRtot, pEGFR * rootCompartment, EGFRub * rootCompartment)) * Ki3a / (Ki3a + PYK2tot(PYK2 * rootCompartment, pPYK2 * rootCompartment) / (1 + PF396 / Ki3b)) / rootCompartment
- Function_for_v1(EGF, EGFRtot, EGFRub, Gefitinib, Ki1, Km1, caEGF, kc1, pEGFR, rootCompartment) = kc1 * (EGF / (1 + Gefitinib / Ki1) + caEGF) * EGFR(EGFRtot, pEGFR * rootCompartment, EGFRub * rootCompartment) / (Km1 + EGFR(EGFRtot, pEGFR * rootCompartment, EGFRub * rootCompartment)) / rootCompartment
- Function_for_v23(EMD, ERKtot, Ki23, Km23, kc23a, kc23b, pEGFR, pERK, pcMET, rootCompartment) = (kc23a * pcMET * rootCompartment / (1 + EMD / Ki23) + kc23b * pEGFR * rootCompartment) * ERK(ERKtot, pERK * rootCompartment) / (Km23 + ERK(ERKtot, pERK * rootCompartment)) / rootCompartment
- Function_for_v19(Cbltot, Km19, kc19, pCbl, pEGFR, rootCompartment) = kc19 * pEGFR * rootCompartment * Cbl(Cbltot, pCbl * rootCompartment) / (Km19 + Cbl(Cbltot, pCbl * rootCompartment)) / rootCompartment

Parameters
EGF = 10; HGF = 0; caSTAT3 = 0; kc1 = 413.048; Km1 = 248.886; kc2 = 1406.05; Km2 = 3.80189; Vmax3 = 0.000103753; Km3 = 2.2856; Ki3a = 0.0835603; Vmax4 = 11.1173; kc3 = 10.7895
Km4 = 90.7821; Vs5 = 26.5461; Vmax5 = 34.0408; Km5 = 4.74242; kdeg6 = 53.5797; Vmax7 = 3.34965; Km7 = 3.33426; kc9a = 0.463447; kc9b = 0.988553; Km9 = 34.914; Vmax10 = 0.530884; Km10 = 9.14113
kdeg8 = 0.0566239; kc11 = 0.321366; Km11 = 20.6063; kc12 = 0.000289734; Km12 = 11.5878; Vs13 = 0.0937562; Vmax13 = 0.354813; Km13 = 38.7258; kdeg14 = 4.56037; Vmax15 = 91.4113; Km15 = 6.45654; kc17 = 0.000810961
Km17 = 9.81748; Vmax18 = 0.0606736; Km18 = 9.95405; kdeg16 = 24.4906; kc16 = 1.1749; Km16 = 528.445; kc19 = 52.723; Km19 = 13.3045; kc20 = 35.6451; Km20 = 24.322; kc21 = 0.00397192; Km21 = 52.723
Vmax22 = 0.034914; Km22 = 46.4515; Vmax2 = 112.202; Vmax12 = 7.63836; Vmax20 = 0.0483059; kc23a = 7.03072e+09; kc23b = 8.43335e+08; Km23 = 2.83139; Vmax24 = 4.39542e+09; Km24 = 0.156675; kc10 = 0.00610942; Ki9 = 1.65577
Ki23 = 13.4896; ka25 = 127.35; kd25 = 11.749; kalEMD1 = 9311.08; caEGF = 0.0891251; caHGF = 0.0090365; EGFRtot = 398.107; STAT3tot = 144.212; Cbltot = 174.985; PTPtot = 296.483; ERKtot = 166.725; Ki1 = 1
Ki3b = 1; Gefitinib = 0; EMD = 0; PF396 = 0; Stattictot = 0; pSTAT3_max = 128; pERK_max = 163.6; c_Met_max = 16.7; PYK2_max = 14.58; ModelValue_80 (Initial for PYK2_max) = 14.58; ModelValue_79 (Initial for c_Met_max) = 16.7; ModelValue_78 (Initial for pERK_max) = 163.6
ModelValue_77 (Initial for pSTAT3_max) = 128

Initial assignments
- ModelValue_80 = PYK2_max
- ModelValue_79 = c_Met_max
- ModelValue_78 = pERK_max
- ModelValue_77 = pSTAT3_max